Relations between molecules in a Homo sapiens pathway from NCI Pathway Interaction Database (part 2 of 3).
Pathway Commons derived these pairs by rule from the database's reactions. Any PMIDs belong to those reactions, and may not test the pair.

- INPP5D changes the state of ARFGAP1 [PMID 1319997, 2558572, 3144974, 8474027, 9388229, 15143197 and 2 more]; CALM1, CALM2, CALM3 [PMID 1319997, 2558572, 3144974, 8474027, 12429574, 15143197 and 4 more]; CHN2 [PMID 1319997, 2558572, 3144974, 8474027, 15143197, 16452634 and 2 more]; HRAS [PMID 1319997, 1379346, 2558572, 3144974, 7637786, 7684828 and 47 more]; KRAS [PMID 1319997, 2558572, 3144974, 8474027, 10918068, 12782630 and 4 more]; NFATC2 [PMID 1319997, 2558572, 3144974, 8474027, 15117942, 15143197 and 2 more]; NRAS [PMID 1319997, 1379346, 2558572, 3144974, 8474027, 9228027 and 12 more]; PRKCA [PMID 1319997, 1334462, 2196173, 2558572, 3144974, 8319594 and 14 more]; PRKCB [PMID 1319997, 1334462, 2196173, 2558572, 3144974, 8319594 and 8 more]; PRKCD [PMID 1319997, 1334462, 2196173, 2558572, 3144974, 7499357 and 22 more]; PRKCE [PMID 1319997, 1334462, 2196173, 2558572, 3144974, 7737351 and 13 more]; PRKCG [PMID 1319997, 2558572, 3144974, 8319594, 8474027, 9296496 and 4 more]; PRKCH [PMID 1319997, 2558572, 3144974, 8319594, 8474027, 15143197 and 2 more]; PRKCQ [PMID 1319997, 1334462, 2196173, 2558572, 3144974, 3919143 and 15 more]; PRRT2 [PMID 1319997, 2558572, 3144974, 8474027, 10342794, 11532940 and 3 more]; RASGRP1 [PMID 1319997, 1334462, 2196173, 2558572, 3144974, 8474027 and 9 more]; RASGRP2 [PMID 1319997, 1334462, 2196173, 2558572, 3144974, 8474027 and 9 more]; RRAS [PMID 1319997, 2558572, 3144974, 8474027, 9228027, 10777492 and 10 more]; TRPC3 [PMID 1319997, 1334462, 2196173, 2558572, 3144974, 8474027 and 7 more].
- KPNB1 changes the state of HGF, MET [PMID 18073207].
- KRAS changes the state of ABI1 [PMID 1652056, 7982920, 8052307, 9029085, 9307042, 9593664 and 38 more]; ABI2, WASF1 [PMID 1652056, 7982920, 8052307, 9029085, 9307042, 9593664 and 25 more]; ADAP1 [PMID 1652056, 7982920, 8052307, 9029085, 9307042, 9593664 and 24 more]; AKT1 [PMID 1652056, 7637810, 7982920, 8052307, 8524413, 8617294 and 63 more]; AKT2, AKT3 [PMID 1652056, 7982920, 8052307, 9029085, 9307042, 9512493 and 24 more]; APC, ARHGEF4 [PMID 1652056, 7982920, 8052307, 9029085, 9307042, 9593664 and 24 more]; ARAP3 [PMID 1652056, 7982920, 8052307, 9029085, 9307042, 9593664 and 24 more]; ARF6 [PMID 1652056, 7982920, 8052307, 9029085, 9307042, 9593664 and 27 more]; BRK1, CYFIP2, NCKAP1 [PMID 1652056, 7982920, 8052307, 9029085, 9307042, 9593664 and 35 more]; BTK, ITK [PMID 1652056, 7982920, 8052307, 9029085, 9307042, 9326591 and 24 more]; CYTH1 [PMID 1652056, 7982920, 8052307, 9029085, 9072969, 9307042 and 25 more]; CYTH2 [PMID 1652056, 7982920, 8052307, 9029085, 9072969, 9307042 and 27 more]; CYTH3 [PMID 1652056, 7982920, 8052307, 9029085, 9072969, 9307042 and 28 more]; DOK1 [PMID 1652056, 7982920, 8052307, 9029085, 9307042, 9593664 and 25 more]; EPS8, SOS1 [PMID 1652056, 7982920, 8052307, 9029085, 9307042, 9593664 and 29 more]; GAB1 [PMID 1652056, 7982920, 8052307, 9029085, 9307042, 9593664 and 28 more]; GSN [PMID 1652056, 7982920, 8052307, 8744948, 9029085, 9307042 and 24 more]; HRAS [PMID 1549362, 1652056, 2116237, 2121370, 2833817, 7637787 and 55 more]; MTOR [PMID 1652056, 7982920, 8052307, 9029085, 9307042, 9593664 and 28 more]; PDPK1 [PMID 1652056, 7982920, 8052307, 9029085, 9307042, 9593664 and 25 more]; PIK3CA [PMID 1652056, 7982920, 8052307, 9029085, 9307042, 9593664 and 23 more]; RAC1 [PMID 1652056, 7627555, 7982920, 8052307, 9029085, 9307042 and 67 more]; SGK1 [PMID 1652056, 7982920, 8052307, 9029085, 9307042, 9593664 and 25 more]; VAV2 [PMID 1652056, 7982920, 8052307, 9029085, 9307042, 9438848 and 25 more]; WASF2 [PMID 1652056, 7982920, 8052307, 9029085, 9307042, 9593664 and 34 more].
- LYN changes the state of ARFGAP1 [PMID 1319997, 1708307, 2558572, 3144974, 8125934, 8316840 and 21 more]; CALM1, CALM2, CALM3 [PMID 1319997, 1708307, 2558572, 3144974, 8125934, 8316840 and 23 more]; CHN2 [PMID 1319997, 1708307, 2558572, 3144974, 8125934, 8316840 and 21 more]; HRAS [PMID 1319997, 1371879, 1377053, 1379346, 1569084, 1708307 and 150 more]; KRAS [PMID 1319997, 1371879, 1377053, 1569084, 1708307, 1721591 and 130 more]; NFATC2 [PMID 1319997, 1708307, 2558572, 3144974, 8125934, 8316840 and 21 more]; NRAS [PMID 1319997, 1371879, 1377053, 1379346, 1569084, 1708307 and 134 more]; PIK3CA, PIK3R1 [PMID 1375946, 1381348, 1718989, 7499247, 7513258, 7528218 and 29 more]; PRKCA [PMID 1319997, 1334462, 1708307, 2196173, 2558572, 3144974 and 38 more]; PRKCB [PMID 1319997, 1334462, 1708307, 2196173, 2558572, 3144974 and 32 more]; PRKCD [PMID 1319997, 1334462, 1708307, 2196173, 2558572, 3144974 and 47 more]; PRKCE [PMID 1319997, 1334462, 1708307, 2196173, 2558572, 3144974 and 37 more]; PRKCG [PMID 1319997, 1708307, 2558572, 3144974, 8125934, 8316840 and 23 more]; PRKCH [PMID 1319997, 1708307, 2558572, 3144974, 8125934, 8316840 and 21 more]; PRKCQ [PMID 1319997, 1334462, 1708307, 2196173, 2558572, 3144974 and 39 more]; PRRT2 [PMID 1319997, 1708307, 2558572, 3144974, 8125934, 8316840 and 22 more]; RASGRP1 [PMID 1319997, 1334462, 1708307, 2196173, 2558572, 3144974 and 33 more]; RASGRP2 [PMID 1319997, 1334462, 1708307, 2196173, 2558572, 3144974 and 33 more]; RRAS [PMID 1319997, 1708307, 2558572, 3144974, 8125934, 8316840 and 29 more]; TRPC3 [PMID 1319997, 1334462, 1708307, 2196173, 2558572, 3144974 and 31 more].
- MAP2K1 changes the state of MAPK1 [PMID 1330321, 1381507, 3287375, 7559390, 7651428, 7898932 and 983 more]; MAPK3 [PMID 1330321, 1381507, 1835084, 3287375, 7535768, 7559390 and 1109 more].
- MAP2K2 changes the state of MAPK1 [PMID 1330321, 1381507, 3287375, 7559390, 7651428, 7898932 and 154 more]; MAPK3 [PMID 1330321, 1381507, 1835084, 3287375, 7535768, 7559390 and 1099 more].
- MAP2K4 changes the state of MAPK8 [PMID 7600581, 7600582, 7652575, 7839144, 7992057, 8137421 and 302 more].
- MAP3K1 changes the state of MAP2K4 [PMID 7600582, 7855889, 7992057, 7997270, 8631303, 8910292 and 21 more].
- MAPK1 changes the state of ETS1 [PMID 8552081, 8761310, 9864370, 10358095, 11739801, 11782450 and 13 more]; HGF, MET [PMID 11445578]; JUN [PMID 1496019, 1922387, 7600582, 7737130, 7744008, 7992057 and 167 more]; PTK2 [PMID 14636584, 19272169].
- MAPK3 changes the state of ETS1 [PMID 8552081, 10358095, 11782450, 11948414, 15082862, 15572696 and 1 more]; HGF, MET [PMID 11445578]; JUN [PMID 1496019, 1922387, 7600582, 7737130, 7744008, 7992057 and 167 more]; PTK2 [PMID 14636584, 19272169].
- MAPK8 changes the state of JUN [PMID 1496019, 1922387, 7600582, 7652575, 7737130, 7744008 and 198 more].
- MET changes the state of CDC42 [PMID 10793146, 14699061]; CRK [PMID 10618718, 10970810, 11146548]; HRAS [PMID 1371879, 1377053, 1379346, 1569084, 1721591, 1898771 and 130 more]; MAPK1, MAPK3 [PMID 10871282, 11046147, 11118451, 11948414, 22729845]; PIK3CA, PIK3R1 [PMID 1375946, 1381348, 1718989, 7499247, 7513258, 8383963 and 27 more]; PLCG1 [PMID 1374684, 1381348, 1656221, 2466336, 2833705, 7513258 and 149 more]; RAPGEF1 [PMID 9591773, 10753869].
- Each of MLST8, RPTOR changes the state of EIF4E [PMID 9204908, 9465032, 10364159, 10872469, 11297505, 12150926 and 6 more].
- MTOR changes the state of EIF4EBP1 [PMID 9204908, 9465032, 10364159, 10872469, 10942774, 11297505 and 218 more]; EIF4E [PMID 9204908, 9465032, 10364159, 10872469, 11297505, 12150926 and 6 more].
- MUC20 changes the state of GRB2, HGF, MET, SOS1 [PMID 7513258, 7708691, 8703035, 9038378, 9070211, 15314156].
- NCK1 changes the state of ARF6 [PMID 10779358, 11226253, 11532961, 12894582, 15793570, 16461286 and 6 more]; RAC1 [PMID 7479768, 7721814, 7753201, 7980444, 8276860, 8297393 and 161 more].
- NCK2 changes the state of RAC1 [PMID 7479768, 7721814, 7753201, 7980444, 8276860, 8297393 and 160 more].
- NRAS changes the state of ABI1 [PMID 1652056, 7982920, 8052307, 9029085, 9307042, 9593664 and 38 more]; ABI2, WASF1 [PMID 1652056, 7982920, 8052307, 9029085, 9307042, 9593664 and 25 more]; ADAP1 [PMID 1652056, 7982920, 8052307, 9029085, 9307042, 9593664 and 24 more]; AKT1 [PMID 1652056, 7637810, 7982920, 8052307, 8524413, 8617294 and 63 more]; AKT2, AKT3 [PMID 1652056, 7982920, 8052307, 9029085, 9307042, 9512493 and 24 more]; APC, ARHGEF4 [PMID 1652056, 7982920, 8052307, 9029085, 9307042, 9593664 and 24 more]; ARAP3 [PMID 1652056, 7982920, 8052307, 9029085, 9307042, 9593664 and 24 more]; ARF6 [PMID 1652056, 7982920, 8052307, 9029085, 9307042, 9593664 and 27 more]; BRK1, CYFIP2, NCKAP1 [PMID 1652056, 7982920, 8052307, 9029085, 9307042, 9593664 and 35 more]; BTK, ITK [PMID 1652056, 7982920, 8052307, 9029085, 9307042, 9326591 and 24 more]; CYTH1 [PMID 1652056, 7982920, 8052307, 9029085, 9072969, 9307042 and 25 more]; CYTH2 [PMID 1652056, 7982920, 8052307, 9029085, 9072969, 9307042 and 27 more]; CYTH3 [PMID 1652056, 7982920, 8052307, 9029085, 9072969, 9307042 and 28 more]; DOK1 [PMID 1652056, 7982920, 8052307, 9029085, 9307042, 9593664 and 25 more]; EPS8, SOS1 [PMID 1652056, 7982920, 8052307, 9029085, 9307042, 9593664 and 29 more]; GAB1 [PMID 1652056, 7982920, 8052307, 9029085, 9307042, 9593664 and 28 more]; GSN [PMID 1652056, 7982920, 8052307, 8744948, 9029085, 9307042 and 24 more]; HRAS [PMID 1549362, 1652056, 2116237, 2121370, 2833817, 7637787 and 55 more]; MTOR [PMID 1652056, 7982920, 8052307, 9029085, 9307042, 9593664 and 27 more]; PDPK1 [PMID 1652056, 7982920, 8052307, 9029085, 9307042, 9593664 and 25 more]; PIK3CA [PMID 1652056, 7982920, 8052307, 9029085, 9307042, 9593664 and 23 more]; RAC1 [PMID 1652056, 7627555, 7982920, 8052307, 9029085, 9307042 and 67 more]; SGK1 [PMID 1652056, 7982920, 8052307, 9029085, 9307042, 9593664 and 25 more]; VAV2 [PMID 1652056, 7982920, 8052307, 9029085, 9307042, 9438848 and 25 more]; WASF2 [PMID 1652056, 7982920, 8052307, 9029085, 9307042, 9593664 and 34 more].
- PDPK1 changes the state of AKT1 [PMID 7637810, 8524413, 8617294, 8978681, 9065430, 9094314 and 1405 more]; AKT2 [PMID 7637810, 8524413, 8978681, 9065430, 9094314, 9109420 and 33 more].
- PIK3CA changes the state of ABI1 [PMID 1374684, 1381348, 1652056, 2466336, 2833705, 7543144 and 164 more]; ABI2, WASF1 [PMID 1374684, 1381348, 1652056, 2466336, 2833705, 7543144 and 152 more]; ADAP1 [PMID 1652056, 7982920, 8052307, 8744948, 9029085, 9307042 and 26 more]; AKT1 [PMID 1374684, 1381348, 1652056, 2466336, 2833705, 7543144 and 701 more]; AKT2 [PMID 1374684, 1381348, 1652056, 2466336, 2833705, 7543144 and 152 more]; AKT3 [PMID 1374684, 1381348, 1652056, 2466336, 2833705, 7543144 and 145 more]; APC, ARHGEF4 [PMID 1652056, 7982920, 8052307, 8744948, 9029085, 9307042 and 26 more]; ARAP3 [PMID 1652056, 7982920, 8052307, 8744948, 9029085, 9307042 and 26 more]; ARF6 [PMID 1652056, 7982920, 8052307, 8744948, 9029085, 9307042 and 40 more]; BRK1, CYFIP2, NCKAP1, WASF2 [PMID 1374684, 1381348, 1652056, 2466336, 2833705, 7543144 and 160 more]; BTK [PMID 1374684, 1381348, 1652056, 2466336, 2833705, 7543144 and 164 more]; CYTH1 [PMID 1652056, 7982920, 8052307, 8744948, 9029085, 9072969 and 27 more]; CYTH2 [PMID 1652056, 7982920, 8052307, 8744948, 9029085, 9072969 and 29 more]; CYTH3 [PMID 1652056, 7982920, 8052307, 8744948, 9029085, 9072969 and 30 more]; DOK1 [PMID 1652056, 7982920, 8052307, 8744948, 9029085, 9307042 and 27 more]; EPS8 [PMID 1652056, 7982920, 8052307, 8744948, 9029085, 9307042 and 31 more]; GAB1 [PMID 1374684, 1381348, 1652056, 2466336, 2833705, 7543144 and 148 more]; GSN [PMID 1652056, 7982920, 8052307, 8744948, 9029085, 9307042 and 25 more]; HRAS [PMID 1549362, 1652056, 2116237, 2121370, 2833817, 7637787 and 57 more]; ITK [PMID 1374684, 1381348, 1652056, 2466336, 2833705, 7543144 and 148 more]; MTOR [PMID 1652056, 7982920, 8052307, 8744948, 9029085, 9307042 and 29 more]; PDPK1 [PMID 1374684, 1381348, 1652056, 2466336, 2833705, 7543144 and 148 more]; RAC1 [PMID 1374684, 1381348, 1652056, 2466336, 2833705, 7543144 and 277 more]; RHOA [PMID 1374684, 1381348, 2466336, 2833705, 7543144, 7624799 and 135 more]; SGK1 [PMID 1652056, 7982920, 8052307, 8744948, 9029085, 9307042 and 27 more]; SOS1 [PMID 1374684, 1381348, 1652056, 2466336, 2833705, 7543144 and 168 more]; VAV2 [PMID 1374684, 1381348, 1652056, 2466336, 2833705, 7543144 and 157 more].
- PIK3R1 changes the state of ABI1 [PMID 1372019, 1374684, 1381348, 1652056, 2466336, 2833705 and 169 more]; ABI2, WASF1 [PMID 1372019, 1374684, 1381348, 1652056, 2466336, 2833705 and 157 more]; ADAP1 [PMID 1652056, 7982920, 8052307, 8744948, 9029085, 9307042 and 26 more]; AKT1 [PMID 1372019, 1374684, 1381348, 1652056, 2466336, 2833705 and 1447 more]; AKT2 [PMID 1372019, 1374684, 1381348, 1652056, 2466336, 2833705 and 157 more]; AKT3 [PMID 1372019, 1374684, 1381348, 1652056, 2466336, 2833705 and 150 more]; APC, ARHGEF4 [PMID 1652056, 7982920, 8052307, 8744948, 9029085, 9307042 and 26 more]; ARAP3 [PMID 1652056, 7982920, 8052307, 8744948, 9029085, 9307042 and 26 more]; ARF6 [PMID 1652056, 7982920, 8052307, 8744948, 9029085, 9307042 and 40 more]; BRK1, CYFIP2, NCKAP1, WASF2 [PMID 1372019, 1374684, 1381348, 1652056, 2466336, 2833705 and 165 more]; BTK [PMID 1372019, 1374684, 1381348, 1652056, 2466336, 2833705 and 169 more]; CYTH1 [PMID 1652056, 7982920, 8052307, 8744948, 9029085, 9072969 and 27 more]; CYTH2 [PMID 1652056, 7982920, 8052307, 8744948, 9029085, 9072969 and 29 more]; CYTH3 [PMID 1652056, 7982920, 8052307, 8744948, 9029085, 9072969 and 30 more]; DOK1 [PMID 1652056, 7982920, 8052307, 8744948, 9029085, 9307042 and 27 more]; EPS8 [PMID 1652056, 7982920, 8052307, 8744948, 9029085, 9307042 and 31 more]; GAB1 [PMID 1372019, 1374684, 1381348, 1652056, 2466336, 2833705 and 153 more]; GSN, PIK3CA [PMID 1652056, 7982920, 8052307, 8744948, 9029085, 9307042 and 25 more]; HRAS [PMID 1549362, 1652056, 2116237, 2121370, 2833817, 7637787 and 57 more]; ITK [PMID 1372019, 1374684, 1381348, 1652056, 2466336, 2833705 and 153 more]; MTOR [PMID 1652056, 7982920, 8052307, 8744948, 9029085, 9307042 and 29 more]; PDPK1 [PMID 1372019, 1374684, 1381348, 1652056, 2466336, 2833705 and 153 more]; RAC1 [PMID 1372019, 1374684, 1381348, 1652056, 2466336, 2833705 and 351 more]; RHOA [PMID 1372019, 1374684, 1381348, 2466336, 2833705, 7479768 and 208 more]; SGK1 [PMID 1652056, 7982920, 8052307, 8744948, 9029085, 9307042 and 27 more]; SOS1 [PMID 1372019, 1374684, 1381348, 1652056, 2466336, 2833705 and 173 more]; VAV2 [PMID 1372019, 1374684, 1381348, 1652056, 2466336, 2833705 and 162 more].
- Each of PLCB1, PLCB2, PLCB3 changes the state of ARFGAP1 [PMID 1319997, 1708307, 2558572, 3144974, 8125934, 8316840 and 21 more]; CALM1, CALM2, CALM3 [PMID 1319997, 1708307, 2558572, 3144974, 8125934, 8316840 and 23 more]; CHN2 [PMID 1319997, 1708307, 2558572, 3144974, 8125934, 8316840 and 21 more]; HRAS [PMID 1319997, 1379346, 1708307, 2558572, 3144974, 7637786 and 51 more]; KRAS [PMID 1319997, 1708307, 2558572, 3144974, 8125934, 8316840 and 23 more]; NFATC2 [PMID 1319997, 1708307, 2558572, 3144974, 8125934, 8316840 and 21 more]; NRAS [PMID 1319997, 1379346, 1708307, 2558572, 3144974, 8125934 and 31 more]; PRKCA [PMID 1319997, 1333955, 1374290, 1376928, 1599430, 1644792 and 68 more]; PRKCB [PMID 1319997, 1333955, 1374290, 1376928, 1599430, 1644792 and 60 more]; PRKCD [PMID 1319997, 1333955, 1374290, 1376928, 1599430, 1644792 and 69 more]; PRKCE [PMID 1319997, 1333955, 1374290, 1376928, 1599430, 1644792 and 60 more]; PRKCG [PMID 1319997, 1333955, 1374290, 1376928, 1599430, 1644792 and 51 more]; PRKCH [PMID 1319997, 1333955, 1374290, 1376928, 1599430, 1644792 and 48 more]; PRKCQ [PMID 1319997, 1333955, 1374290, 1376928, 1599430, 1644792 and 62 more]; PRRT2 [PMID 1319997, 1708307, 2558572, 3144974, 8125934, 8316840 and 22 more]; RASGRP1 [PMID 1319997, 1333955, 1374290, 1376928, 1599430, 1644792 and 63 more]; RASGRP2 [PMID 1319997, 1333955, 1374290, 1376928, 1599430, 1644792 and 57 more]; RRAS [PMID 1319997, 1708307, 2558572, 3144974, 8125934, 8316840 and 29 more]; TRPC3 [PMID 1319997, 1333955, 1374290, 1376928, 1599430, 1644792 and 58 more].
- PLCG1 changes the state of ARFGAP1 [PMID 1319997, 1708307, 2558572, 3144974, 8125934, 8316840 and 23 more]; CALM1, CALM2, CALM3 [PMID 1319997, 1708307, 2558572, 3144974, 8125934, 8316840 and 25 more]; CHN2 [PMID 1319997, 1708307, 2558572, 3144974, 8125934, 8316840 and 23 more]; HRAS [PMID 1319997, 1379346, 1708307, 2558572, 3144974, 7637786 and 53 more]; KRAS [PMID 1319997, 1708307, 2558572, 3144974, 8125934, 8316840 and 25 more]; NFATC2 [PMID 1319997, 1708307, 2558572, 3144974, 8125934, 8316840 and 23 more]; NRAS [PMID 1319997, 1379346, 1708307, 2558572, 3144974, 8125934 and 33 more]; PRKCA [PMID 1319997, 1333955, 1644792, 1708307, 2550068, 2558572 and 62 more]; PRKCB [PMID 1319997, 1333955, 1644792, 1708307, 2550068, 2558572 and 54 more]; PRKCD [PMID 1319997, 1333955, 1644792, 1708307, 2550068, 2558572 and 63 more]; PRKCE [PMID 1319997, 1333955, 1644792, 1708307, 2550068, 2558572 and 54 more]; PRKCG [PMID 1319997, 1333955, 1644792, 1708307, 2550068, 2558572 and 45 more]; PRKCH [PMID 1319997, 1333955, 1644792, 1708307, 2550068, 2558572 and 42 more]; PRKCQ [PMID 1319997, 1333955, 1644792, 1708307, 2550068, 2558572 and 56 more]; PRRT2 [PMID 1319997, 1708307, 2558572, 3144974, 8125934, 8316840 and 24 more]; RASGRP1 [PMID 1319997, 1333955, 1644792, 1708307, 2550068, 2558572 and 57 more]; RASGRP2 [PMID 1319997, 1333955, 1644792, 1708307, 2550068, 2558572 and 51 more]; RRAS [PMID 1319997, 1708307, 2558572, 3144974, 8125934, 8316840 and 31 more]; TRPC3 [PMID 1319997, 1333955, 1644792, 1708307, 2550068, 2558572 and 52 more].
- PLCG2 changes the state of ARFGAP1 [PMID 1319997, 1708307, 2558572, 3144974, 8125934, 8316840 and 21 more]; CALM1, CALM2, CALM3 [PMID 1319997, 1708307, 2558572, 3144974, 8125934, 8316840 and 23 more]; CHN2 [PMID 1319997, 1708307, 2558572, 3144974, 8125934, 8316840 and 21 more]; HRAS [PMID 1319997, 1379346, 1708307, 2558572, 3144974, 7637786 and 51 more]; KRAS [PMID 1319997, 1708307, 2558572, 3144974, 8125934, 8316840 and 23 more]; NFATC2 [PMID 1319997, 1708307, 2558572, 3144974, 8125934, 8316840 and 21 more]; NRAS [PMID 1319997, 1379346, 1708307, 2558572, 3144974, 8125934 and 31 more]; PRKCA [PMID 1319997, 1333955, 1334462, 1374290, 1376928, 1599430 and 71 more]; PRKCB [PMID 1319997, 1333955, 1334462, 1374290, 1376928, 1599430 and 63 more]; PRKCD [PMID 1319997, 1333955, 1334462, 1374290, 1376928, 1599430 and 72 more]; PRKCE [PMID 1319997, 1333955, 1334462, 1374290, 1376928, 1599430 and 63 more]; PRKCG [PMID 1319997, 1333955, 1374290, 1376928, 1599430, 1644792 and 51 more]; PRKCH [PMID 1319997, 1333955, 1374290, 1376928, 1599430, 1644792 and 48 more]; PRKCQ [PMID 1319997, 1333955, 1334462, 1374290, 1376928, 1599430 and 65 more]; PRRT2 [PMID 1319997, 1708307, 2558572, 3144974, 8125934, 8316840 and 22 more]; RASGRP1 [PMID 1319997, 1333955, 1334462, 1374290, 1376928, 1599430 and 66 more]; RASGRP2 [PMID 1319997, 1333955, 1334462, 1374290, 1376928, 1599430 and 60 more]; RRAS [PMID 1319997, 1708307, 2558572, 3144974, 8125934, 8316840 and 29 more]; TRPC3 [PMID 1319997, 1333955, 1334462, 1374290, 1376928, 1599430 and 61 more].
- PTK2 changes the state of HRAS [PMID 1371879, 1377053, 1569084, 1721591, 1898771, 7513258 and 106 more]; PIK3CA, PIK3R1 [PMID 7983066, 8824286, 8903320, 8939916, 9234699, 10212207 and 12 more].
- PTPN11 changes the state of ABI1 [PMID 1374684, 1381348, 1652056, 2466336, 2833705, 7543144 and 163 more]; ABI2, WASF1 [PMID 1374684, 1381348, 1652056, 2466336, 2833705, 7543144 and 151 more]; ADAP1 [PMID 1652056, 7982920, 8052307, 9029085, 9307042, 9593664 and 24 more]; AKT1 [PMID 1374684, 1381348, 1652056, 2466336, 2833705, 7543144 and 193 more]; AKT2 [PMID 1374684, 1381348, 1652056, 2466336, 2833705, 7543144 and 149 more]; AKT3 [PMID 1374684, 1381348, 1652056, 2466336, 2833705, 7543144 and 144 more]; APC, ARHGEF4 [PMID 1652056, 7982920, 8052307, 9029085, 9307042, 9593664 and 24 more]; ARAP3 [PMID 1652056, 7982920, 8052307, 9029085, 9307042, 9593664 and 24 more]; ARF6 [PMID 1652056, 7982920, 8052307, 9029085, 9307042, 9593664 and 27 more]; BRK1, CYFIP2, NCKAP1, WASF2 [PMID 1374684, 1381348, 1652056, 2466336, 2833705, 7543144 and 159 more]; BTK [PMID 1374684, 1381348, 1652056, 2466336, 2833705, 7543144 and 159 more]; CYTH1 [PMID 1652056, 7982920, 8052307, 9029085, 9072969, 9307042 and 25 more]; CYTH2 [PMID 1652056, 7982920, 8052307, 9029085, 9072969, 9307042 and 27 more]; CYTH3 [PMID 1652056, 7982920, 8052307, 9029085, 9072969, 9307042 and 28 more]; DOK1 [PMID 1652056, 7982920, 8052307, 9029085, 9307042, 9593664 and 25 more]; EPS8 [PMID 1652056, 7982920, 8052307, 9029085, 9307042, 9593664 and 29 more]; GAB1 [PMID 1374684, 1381348, 1652056, 2466336, 2833705, 7543144 and 152 more]; GSN [PMID 1652056, 7982920, 8052307, 8744948, 9029085, 9307042 and 24 more]; HGF, MET [PMID 12941962, 19881549]; HRAS [PMID 1371879, 1377053, 1549362, 1569084, 1604323, 1652056 and 177 more]; ITK [PMID 1374684, 1381348, 1652056, 2466336, 2833705, 7543144 and 147 more]; MAPK1 [PMID 8388392, 10871282, 11046147, 11118451, 11948414]; MAPK3 [PMID 7871433, 8388392, 8934572, 9488469, 9632795, 10409724 and 6 more]; MTOR [PMID 1652056, 7982920, 8052307, 9029085, 9307042, 9593664 and 27 more]; PDPK1 [PMID 1374684, 1381348, 1652056, 2466336, 2833705, 7543144 and 146 more]; PIK3CA [PMID 1652056, 7982920, 8052307, 9029085, 9307042, 9593664 and 25 more]; RAC1 [PMID 1374684, 1381348, 1652056, 2466336, 2833705, 7543144 and 194 more]; SGK1 [PMID 1652056, 7982920, 8052307, 9029085, 9307042, 9593664 and 25 more]; SOS1 [PMID 1374684, 1381348, 1652056, 2466336, 2833705, 7543144 and 171 more]; VAV2 [PMID 1374684, 1381348, 1652056, 2466336, 2833705, 7543144 and 155 more].


Pathway: Signaling events mediated by Hepatocyte Growth Factor Receptor (c-Met)